MNXR133104: beta-glucosidase

Reaction: 4-Methylumbelliferyl-beta-D-xylopyranoside (MNXM166439) + H2O (WATER) = 4-methylumbelliferone (MNXM3866) + beta-D-xylose (MNXM5071)
Mass and charge balanced.
Compounds:
- 4-Methylumbelliferyl-beta-D-xylopyranoside (MNXM166439; sabiorkM:21045), C15H16O7, charge 0, SMILES CC1=CC(=O)OC2=C1C=CC(OC1OCC(O)C(O)C1O)=C2
- H2O (WATER; mnx:WATER), H2O, charge 0, SMILES [H]O[H]
- 4-methylumbelliferone (MNXM3866; chebi:17224), C10H8O3, charge 0, SMILES CC1=CC(=O)OC2=C1C=CC(O)=C2
- beta-D-xylose (MNXM5071; chebi:28161), C5H10O5, charge 0, SMILES O[C@@H]1[C@@H](O)[C@H](O)OC[C@H]1O
EC numbers: 3.2.1.21 (beta-glucosidase); 3.2.1.37 (xylan 1,4-beta-xylosidase); 3.2.1.8 (endo-1,4-beta-xylanase)

The same reaction in each source database:
- SABIO-RK 6987: H2O + 4-Methylumbelliferyl-beta-D-xylopyranoside = beta-D-Xylose + 4-Methylumbelliferone
